Organism: Homo sapiens

Regulation collected from pathway and interaction resources:
MYC (Myc proto-oncogene protein) inhibits [this gene product] [SPIKE; PMID 17093053]
Signalling regulators without a cited paper, each activates [this gene product]: RIPK3 [KEGG]
AR (Androgen receptor) regulates transcription of [this gene product] [HTRIdb; PMID 20610535]
CEBPA (CCAAT/enhancer-binding protein alpha) regulates transcription of [this gene product] [HOCOMOCO, PAZAR, DoRothEA confidence C; PMID 20219941]
ESR2 (Estrogen receptor beta) regulates transcription of [this gene product] [PAZAR; PMID 21235772]
MYC (Myc proto-oncogene protein) induces transcription of [this gene product] [RegNetwork, TFactS, TRED, DoRothEA confidence D; PMID 11085504]
NR3C1 (Glucocorticoid receptor) induces transcription of [this gene product] [ExTRI, NTNU.Curated; PMID 23125313]
SMARCA4 (SWI/SNF-related matrix-associated actin-dependent regulator of chromatin subfamily A member 4) regulates transcription of [this gene product] [PAZAR; PMID 19505939]

Intercellular roles and location: intracellular

Target: H6PD
Identifier: O95479
Protein name: GDH/6PGL endoplasmic bifunctional protein